4R-Limonene-1-2-epoxides (cpd22124) in ModelSEED biochemistry

formula C10H16O, charge 0, mass 152.0; SMILES C=C(C)[C@@H]1CCC2(C)OC2C1; InChIKey CCEFMUBVSUDRLG-XNWIYYODSA-N

Synonyms: a (4R)-1,2-epoxymenth-8-ene; a (4R)-limonene-1,2-epoxide

MetaCyc 4R-Limonene-1-2-epoxides

Formed in:
- O2 + H+ + (+)-Limonene + NADH-P-OR-NOP <=> H2O + 4R-Limonene-1-2-epoxides + NAD-P-OR-NOP (rxn25549, EC 1.14.13.107)
Consumed in:
- H2O + 4R-Limonene-1-2-epoxides <=> Limonene-1,2-diol (rxn18024, EC 3.3.2.8)